Organism: Geobacillus kaustophilus (strain HTA426)

Sub-pathway: S-methyl-5-thio-alpha-D-ribose 1-phosphate from S-methyl-5'-thioadenosine (hydrolase route)
Step 1 of 2: 5'-methylthioadenosine/S-adenosylhomocysteine nucleosidase, gene mtnN (GK2542), UniProt Q5KWV9, EC 3.2.2.9
  S-adenosyl-L-homocysteine + H2O = S-(5-deoxy-D-ribos-5-yl)-L-homocysteine + adenine [RHEA:17805]
  S-methyl-5'-thioadenosine + H2O = 5-(methylsulfanyl)-D-ribose + adenine [RHEA:13617]
  5'-deoxyadenosine + H2O => 5-deoxy-D-ribose + adenine [RHEA:29859]
  Evidence for the pathway: by sequence model
Step 2 of 2: Methylthioribose kinase, gene mtnK (GK0950), UniProt Q5L1E5, EC 2.7.1.100
  5-(methylsulfanyl)-D-ribose + ATP = 5-(methylsulfanyl)-alpha-D-ribose 1-phosphate + ADP + H(+) [RHEA:22312]
  Evidence for the pathway: by sequence model

Sub-pathway: L-methionine from S-methyl-5-thio-alpha-D-ribose 1-phosphate
Step 1 of 6: Methylthioribose-1-phosphate isomerase, gene mtnA (GK0949), UniProt Q5L1E6, EC 5.3.1.23
  5-(methylsulfanyl)-alpha-D-ribose 1-phosphate = 5-(methylsulfanyl)-D-ribulose 1-phosphate [RHEA:19989]
  Function: Catalyzes the interconversion of methylthioribose-1-phosphate (MTR-1-P) into methylthioribulose-1-phosphate (MTRu-1-P).
  Evidence for the pathway: by sequence model
Step 2 of 6: Methylthioribulose-1-phosphate dehydratase, gene mtnB (GK0955), UniProt Q5L1E0, EC 4.2.1.109
  5-(methylsulfanyl)-D-ribulose 1-phosphate = 5-methylsulfanyl-2,3-dioxopentyl phosphate + H2O [RHEA:15549]
  Cofactors: Zn(2+)
  Function: Catalyzes the dehydration of methylthioribulose-1-phosphate (MTRu-1-P) into 2,3-diketo-5-methylthiopentyl-1-phosphate (DK-MTP-1-P).
  Evidence for the pathway: by sequence model
Step 3 of 6: 2,3-diketo-5-methylthiopentyl-1-phosphate enolase, gene mtnW (GK0953), UniProt Q5L1E2, EC 5.3.2.5
  5-methylsulfanyl-2,3-dioxopentyl phosphate = 2-hydroxy-5-methylsulfanyl-3-oxopent-1-enyl phosphate [RHEA:18769]
  Cofactors: Mg(2+)
Step 4 of 6: 2-hydroxy-3-keto-5-methylthiopentenyl-1-phosphate phosphatase, gene mtnX (GK0954), UniProt Q5L1E1, EC 3.1.3.87
  2-hydroxy-5-methylsulfanyl-3-oxopent-1-enyl phosphate + H2O = 1,2-dihydroxy-5-(methylsulfanyl)pent-1-en-3-one + phosphate [RHEA:14481]
  Evidence for the pathway: by sequence model
Step 5 of 6: Acireductone dioxygenase, gene mtnD (GK0956), UniProt Q5L1D9, EC 1.13.11.54, 1.13.11.53
  1,2-dihydroxy-5-(methylsulfanyl)pent-1-en-3-one + O2 = 3-(methylsulfanyl)propanoate + CO + formate + 2 H(+) [RHEA:14161]
  1,2-dihydroxy-5-(methylsulfanyl)pent-1-en-3-one + O2 = 4-methylsulfanyl-2-oxobutanoate + formate + 2 H(+) [RHEA:24504]
  Cofactors: Fe(2+), Ni(2+)
  Function: Catalyzes 2 different reactions between oxygen and the acireductone 1,2-dihydroxy-3-keto-5-methylthiopentene (DHK-MTPene) depending upon the metal bound in the active site. Fe-containing acireductone dioxygenase (Fe-ARD) produces formate and 2-keto-4-methylthiobutyrate (KMTB), the alpha-ketoacid precursor of methionine in the methionine recycle pathway. Ni-containing acireductone dioxygenase (Ni-ARD) produces methylthiopropionate, carbon monoxide and formate, and does not lie on the methionine recycle pathway.
  Evidence for the pathway: by sequence model

Pathway: L-methionine biosynthesis via salvage pathway (amino-acid biosynthesis) in Geobacillus kaustophilus (strain HTA426).
